MNXR157010: Exchange of 1-Stearoylglycerophosphoethanolamine

Reaction: 1-octadecanoyl-sn-glycero-3-phosphoethanolamine [side 1] = 1-octadecanoyl-sn-glycero-3-phosphoethanolamine [side 2]
Mass and charge balanced. Transport between compartments.
Compounds:
- 1-octadecanoyl-sn-glycero-3-phosphoethanolamine (MNXM722840; chebi:75036), C23H48NO7P, charge 0, SMILES CCCCCCCCCCCCCCCCCC(=O)OC[C@@H](O)COP(=O)([O-])OCC[NH3+]

The same reaction in each source database:
- BiGG EX_peste_hs_e (Exchange of 1-Stearoylglycerophosphoethanolamine): 1-Stearoylglycerophosphoethanolamine [model boundary] = 1-Stearoylglycerophosphoethanolamine [extracellular]
- BiGG PESTE_HSt1e (Transport of 1-Stearoylglycerophosphoethanolamine, Vescicular): 1-Stearoylglycerophosphoethanolamine [cytosol] = 1-Stearoylglycerophosphoethanolamine [extracellular]
- VMH PESTE_HSt1e: 1-Stearoylglycerophosphoethanolamine [extracellular] => 1-Stearoylglycerophosphoethanolamine [cytosol]
